Asperuloside Enhances Taste Perception and Prevents Weight Gain in High-Fat Fed Mice
Asperuloside Enhances Taste Perception and Prevents Weight Gain in High-Fat Fed Mice. Muhammad Ishaq, et al. Front Endocrinol (Lausanne). 2021;12:615446. PMC8076851, F4

Descriptive mechanism of action of ASP. Mice consuming either a standard chow diet or HFD received 3 mg of ASP daily for 12 weeks. We hypothesize that ASP prevented weight gain in mice consuming HFD by altering nutrient-sensing mechanisms of the taste buds that are involved in the homeostatic and hedonic regulation of food intake (, , , , , ). In the taste buds, gustatory Type II cells express the plasma membrane receptor CD36 (cluster of differentiation 36), a receptor participating in the orosesory detection of dietary lipids (). Type II cells also express the free fatty acid receptor 1 (FFAR1) and free fatty acid receptor 4 (FFAR4) which mediate orosensory responses to long and short-chain fatty acid respectively (). They also express subfamilies of the taste receptor type 1 (TAS1R) which detect sweet, bitter, and the umami taste (). The endocannabinoid system is also involved in the orosensory detection of dietary fatty acids (). This physiological function is mediated by the activity of cannabinoid receptor 1 (CB1R) () which additionally plays a major role in the enhancement of the sweet taste (). When ASP was administered in mice consuming HFD, levels of CB1R, sweet (TAS1R2 and TAS1R3) and fat (CD36, FFAR1, and FFAR4) receptors were nearly doubled. FFAR1-4 and TAS1R2-3- are coupled to the G-protein α-gustducin (G-α-gus) which activates phospholipase C-β2 to promote the formation of inositol triphosphate (IP3) and the final release of intracellular Ca2+ from the endoplasmic reticulum (ER) (, , ). Similarly, when dietary lipids bind to CD36, this will ultimately result in the rise IP3 (). The binding of IP3 to ER will release free Ca2+, followed by Ca2+ efflux (). The increase in intracellular Ca2+ activates the transient receptor potential cation channel M5 (TRPM5) and then the voltage-gated Na+ channels allowing the entrance of Na+ ions and the outward current of K+ ions, inducing membrane depolarisation as well as ATP release (, ). At the same time, neurotransmitters and peptides involved in the regulation of food intake including NPY, ghrelin, and leptin are released to modulate autocrine and paracrine signaling within the taste bud itself and with afferent sensory nerves (, ). In response to taste stimulation, ATP release is increased into the cranial nerves VII and/or X and this elicits a greater afferent nutrient-sensing signal to the brain (, , , , , ). Taste signaling increases cortical activity in the mesolimbic pathway (regions of the brain associated with hedonic responses) which in turn send chemical signals to the hypothalamus for the regulation of food intake (, ). In the hypothalamus of mice consuming HFD, ASP downregulated the gene expression of appetite regulators including ghrelin, POMC, leptin, and CB1R (, , ). We hypothesize that ASP overstimulates taste buds signaling in response to high fat diet consumption leading to suppression of orexigenic signaling in the hypothalamus (, , , , ).

Text mining of the figure suggests these Homo sapiens genes: POMC, LEPR, LEP, TAS1R3, TAS1R2, PLCB2, CD36, TRPM5, FFAR3, FFAR1, FFAR4, FFAR2
